Caption: Model for the SCR-based regulatory circuits that control root meristem size. The model shows different tissue-specific activities of SCR on the control of ARR1 expression. Yellow cells represent SCR expression domain (endodermis and quiescent center, QC). From the QC, SCR represses ARR1 in two different ways: (1) SCR directly represses ARR1 in the QC cells, which in turn controls auxin production, thus enabling stem cell division. (2) With the same molecular mechanism SCR, via polar auxin transport (PAT), also exerts a long-distance control on ARR1 at the transition zone (TZ) enabling cytokinin to sustain cell differentiation via the SHY2/PINs (polar auxin transporters) pathway (Dello Ioio et al. ; Moubayidin et al. ). (3) From the root endodermis SCR positively transduces gibberellin (GA) signaling, presumably by controlling the F-box SNEEZY (SNE) (Cui et al. ), thus in turn controlling the DELLA protein RGA degradation (Ariizumi and Steber ; Ariizumi et al. ). In this way SCR tightly controls the level of ARR1-mediated differentiation, via RGA (Moubayidin et al. and this work)
Paper: A SCARECROW-based regulatory circuit controls Arabidopsis thaliana meristem size from the root endodermis. Laila Moubayidin, et al. Planta. 2016;243:1159-1168. PMC4837209, F6
Pathway figure: Model for the SCR-based regulatory circuits that control root meristem size
